Synaptic or Non-synaptic? Different Intercellular Interactions with Retinal Ganglion Cells in Optic Nerve Regeneration
Synaptic or Non-synaptic? Different Intercellular Interactions with Retinal Ganglion Cells in Optic Nerve Regeneration. Qi Zhang, et al. Mol Neurobiol. 2022;59(5):3052-3072. PMC9016027, F1

Schematic illustration of synaptic and non-synaptic interactions with retinal ganglion cells in optic nerve regeneration. (A) After optic nerve injury, various types of cells interact with RGCs and participate in optic nerve regeneration. These post-injury intercellular interactions could be classified into two broad categories: synaptic interactions, involving with ACs and BCs (not shown in the figure), and non-synaptic interactions, including glial cells (oligodendrocytes, reactive astrocytes, and microglia) and inflammatory cells (macrophages and neutrophils). (B) Synaptic interactions: (1) Purified ACs inhibit axon outgrowth through co-culture with RGCs in direct contact. (2) Mobile Zn2+ accumulated in ACs is transported in pre-synaptic vesicles by ZnT-3 and then transfer into RGCs through vesicular release to inhibit axon regeneration. (3) Inhibitory neurotransmitters released by ACs bind to post-synaptic receptors and attenuate axon regeneration induced by IGF-1. (C) Non-synaptic interactions: Nogo-A, MAG, and OMgp expressed by oligodendrocytes; CSPGs, Sema3A, and tenascins derived from reactive astrocytes; and Ocm secreted by macrophages and neutrophils all accumulate around damaged axons and bind to specific receptors on RGCs to inhibit axon regeneration. RhoA/ROCK/LIMK1 pathway is the primary signaling downstream of glial cell interactions and leads to subsequent actin polymerization and axon regeneration inhibition. PirB and Trk convey inhibitory signals of axon regeneration through two downstream cascades SHP-1/2 and POSH. The potent pro-regenerative effects of Ocm are mediated by increased level of intracellular cAMP. ACs, amacrine cells; BCs, bipolar cells; cAMP, cyclic adenosine monophosphate; CSPGs, chondroitin sulfate proteoglycans; IGF-1, insulin-like growth factor-1; LAR, leukocyte common antigen-related; LIMK, Lin-11, Isl-1 and Mec-3 kinase; LINGO-1, leucine-rich repeat immunoglobulin-like domain-containing protein 1; MAG, myelin-associated glycoprotein; NgR, Nogo receptors; NRP-1, neuropilin 1; Ocm, oncomodulin; OMgp, oligodendrocyte-myelin glycoprotein; PirB, paired immunoglobulin-like receptor B; PlexA1, plexin A1; POSH, Plenty of SH3s; PTPσ, protein tyrosine phosphatase sigma; p75NTR, p75 neurotrophin receptor; RGCs, retinal ganglion cells; ROCK, Rho-associated protein kinase; Sema3A, semaphorin 3A; SHP, Src homology 2-containing protein tyrosine phosphatase; Trk, tropomyosin receptor kinase; TROY, tumor necrosis factor receptor orphan Y; ZnT, Zn2+ transporter

Automatic matches of the figure's words to Homo sapiens gene names (unchecked): SEMA3A, NRP1, MAG, RHOA, OMG, LINGO1
Automatic matches of the figure's words to Mus musculus gene names (unchecked): Sema3a, Nrp1, Lar, Mag, Rhoa, Omg
